Left side:
- hexadecanoyl-CoA [palmitoyl-CoA(4−)]: CHEBI:57379; formula C37H62N7O17P3S, charge -4; SMILES CCCCCCCCCCCCCCCC(=O)SCCNC(=O)CCNC(=O)[C@H](O)C(C)(C)COP(=O)([O-])OP(=O)([O-])OC[C@H]1O[C@@H](n2cnc3c(N)ncnc32)[C@H](O)[C@@H]1OP(=O)([O-])[O-]
- 2 x malonyl-CoA [malonyl-CoA(5−)]: CHEBI:57384; formula C24H33N7O19P3S, charge -5; SMILES CC(C)(COP(=O)([O-])OP(=O)([O-])OC[C@H]1O[C@@H](n2cnc3c(N)ncnc32)[C@H](O)[C@@H]1OP(=O)([O-])[O-])[C@@H](O)C(=O)NCCC(=O)NCCSC(=O)CC(=O)[O-]
- 2 x H(+) [hydron]: CHEBI:15378; formula H, charge 1; SMILES [H+]
Right side:
- 4-hydroxy-6-pentadecylpyran-2-one: CHEBI:84168; formula C20H34O3, charge 0; SMILES CCCCCCCCCCCCCCCc1cc(O)cc(=O)o1
- 2 x CO2 [carbon dioxide]: CHEBI:16526; formula CO2, charge 0; SMILES O=C=O
- 3 x CoA [coenzyme A(4−)]: CHEBI:57287; formula C21H32N7O16P3S, charge -4; SMILES CC(C)(COP(=O)([O-])OP(=O)([O-])OC[C@H]1O[C@@H](n2cnc3c(N)ncnc32)[C@H](O)[C@@H]1OP(=O)([O-])[O-])[C@@H](O)C(=O)NCCC(=O)NCCS
Reaction SMILES (left to right): CCCCCCCCCCCCCCCC(=O)SCCNC(=O)CCNC(=O)[C@H](O)C(C)(C)COP(=O)([O-])OP(=O)([O-])OC[C@H]1O[C@@H](N2C=NC3=C2N=CN=C3N)[C@H](O)[C@@H]1OP(=O)([O-])[O-].CC(C)(COP(=O)([O-])OP(=O)([O-])OC[C@H]1O[C@@H](N2C=NC3=C2N=CN=C3N)[C@H](O)[C@@H]1OP(=O)([O-])[O-])[C@@H](O)C(=O)NCCC(=O)NCCSC(=O)CC(=O)[O-].CC(C)(COP(=O)([O-])OP(=O)([O-])OC[C@H]1O[C@@H](N2C=NC3=C2N=CN=C3N)[C@H](O)[C@@H]1OP(=O)([O-])[O-])[C@@H](O)C(=O)NCCC(=O)NCCSC(=O)CC(=O)[O-].[H+].[H+]>>CCCCCCCCCCCCCCCC1=CC(O)=CC(=O)O1.O=C=O.O=C=O.CC(C)(COP(=O)([O-])OP(=O)([O-])OC[C@H]1O[C@@H](N2C=NC3=C2N=CN=C3N)[C@H](O)[C@@H]1OP(=O)([O-])[O-])[C@@H](O)C(=O)NCCC(=O)NCCS.CC(C)(COP(=O)([O-])OP(=O)([O-])OC[C@H]1O[C@@H](N2C=NC3=C2N=CN=C3N)[C@H](O)[C@@H]1OP(=O)([O-])[O-])[C@@H](O)C(=O)NCCC(=O)NCCS.CC(C)(COP(=O)([O-])OP(=O)([O-])OC[C@H]1O[C@@H](N2C=NC3=C2N=CN=C3N)[C@H](O)[C@@H]1OP(=O)([O-])[O-])[C@@H](O)C(=O)NCCC(=O)NCCS
Status: approved, chemically balanced.

Enzymes curated in Swiss-Prot (1 proteins, 1 organisms):
- Mycobacterium tuberculosis (strain ATCC 25618 / H37Rv): pks18, Alpha-pyrone synthesis polyketide synthase-like Pks18 (P9WPF1; physiological direction left-to-right; experimental; PMID:12941968, PMID:15286723)

Literature: PMID:15286723, PMID:12941968

These participants make up RHEA:44260: hexadecanoyl-CoA + 2 malonyl-CoA + 2 H(+) = 4-hydroxy-6-pentadecylpyran-2-one + 2 CO2 + 3 CoA
